Organism: Prochlorococcus marinus (strain SARG / CCMP1375 / SS120)

Member: Phosphomethylpyrimidine synthase, gene thiC (Pro_1771), UniProt Q7V9Q8, EC 4.1.99.17
  5-amino-1-(5-phospho-beta-D-ribosyl)imidazole + S-adenosyl-L-methionine = 4-amino-2-methyl-5-(phosphooxymethyl)pyrimidine + CO + 5'-deoxyadenosine + formate + L-methionine + 3 H(+) [RHEA:24840]
  Cofactors: [4Fe-4S] cluster
  Evidence for the pathway: by sequence model
Member: Thiazole synthase, gene thiG (Pro_1824), UniProt Q7V9K9, EC 2.8.1.10
  [ThiS sulfur-carrier protein]-C-terminal-Gly-aminoethanethioate + 2-iminoacetate + 1-deoxy-D-xylulose 5-phosphate = [ThiS sulfur-carrier protein]-C-terminal Gly-Gly + 2-[(2R,5Z)-2-carboxy-4-methylthiazol-5(2H)-ylidene]ethyl phosphate + 2 H2O + H(+) [RHEA:26297]
  Location: Cytoplasm
  Function: Catalyzes the rearrangement of 1-deoxy-D-xylulose 5-phosphate (DXP) to produce the thiazole phosphate moiety of thiamine. Sulfur is provided by the thiocarboxylate moiety of the carrier protein ThiS. In vitro, sulfur can be provided by H(2)S.
  Evidence for the pathway: by sequence model

Sub-pathway: thiamine phosphate from 4-amino-2-methyl-5-diphosphomethylpyrimidine and 4-methyl-5-(2-phosphoethyl)-thiazole
Step 1 of 1: Thiamine-phosphate synthase, gene thiE (Pro_1348), UniProt Q7VAV5, EC 2.5.1.3
  2-[(2R,5Z)-2-carboxy-4-methylthiazol-5(2H)-ylidene]ethyl phosphate + 4-amino-2-methyl-5-(diphosphooxymethyl)pyrimidine + 2 H(+) = thiamine phosphate + CO2 + diphosphate [RHEA:47844]
  2-(2-carboxy-4-methylthiazol-5-yl)ethyl phosphate + 4-amino-2-methyl-5-(diphosphooxymethyl)pyrimidine + 2 H(+) = thiamine phosphate + CO2 + diphosphate [RHEA:47848]
  4-methyl-5-(2-phosphooxyethyl)-thiazole + 4-amino-2-methyl-5-(diphosphooxymethyl)pyrimidine + H(+) = thiamine phosphate + diphosphate [RHEA:22328]
  Cofactors: Mg(2+)
  Function: Condenses 4-methyl-5-(beta-hydroxyethyl)thiazole monophosphate (THZ-P) and 2-methyl-4-amino-5-hydroxymethyl pyrimidine pyrophosphate (HMP-PP) to form thiamine monophosphate (TMP).
  Evidence for the pathway: by sequence model

Sub-pathway: thiamine diphosphate from thiamine phosphate
Step 1 of 1: Thiamine-monophosphate kinase, gene thiL (Pro_0024), UniProt Q7VEI9, EC 2.7.4.16
  thiamine phosphate + ATP = thiamine diphosphate + ADP [RHEA:15913]
  Function: Catalyzes the ATP-dependent phosphorylation of thiamine-monophosphate (TMP) to form thiamine-pyrophosphate (TPP), the active form of vitamin B1.
  Evidence for the pathway: by sequence model

Pathway: thiamine diphosphate biosynthesis (cofactor biosynthesis) in Prochlorococcus marinus (strain SARG / CCMP1375 / SS120).
